Reaction: L-Glutamine + Hydroxylamine <-> NH3 + L-gamma-Glutamyl hydroxamate (SABIO-RK)

Bacillus subtilis: glutamate---ammonia ligase (EC 6.3.1.2), glnA (P12425). Source: A feedback-resistant mutant of Bacillus subtilis glutamine synthetase with pleiotropic defects in nitrogen-regulated gene expression (PMID 16055443).
  Hydroxylamine + L-Glutamine => L-gamma-Glutamyl hydroxamate + NH3; cofactor ADP; rate law Michaelis-Menten; pH 7.5; concentration(Hydroxylamine) 0.05 M, Vmax 0.002 ± 5e-05 mol s^-1 g^-1, concentration(ADP) 0.002 M, concentration(L-Glutamine) 0.0005 to 0.04 M, Km(L-Glutamine) 0.013 ± 0.0006 M
  Hydroxylamine + L-Glutamine => L-gamma-Glutamyl hydroxamate + NH3; cofactor ADP; rate law Michaelis-Menten; pH 7.5; concentration(L-Glutamine) 0.04 M, concentration(ADP) 0.002 M, Km(Hydroxylamine) 0.0029 ± 0.0002 M, concentration(Hydroxylamine) 0.0001 to 0.025 M, Vmax 0.002 ± 5e-05 mol s^-1 g^-1
  L-Glutamine + Hydroxylamine => L-gamma-Glutamyl hydroxamate + NH3; cofactor ADP
  Hydroxylamine + L-Glutamine => L-gamma-Glutamyl hydroxamate + NH3; cofactor ADP
Ruminococcus albus: gamma-glutamyltransferase (EC 2.3.2.2).
  Hydroxylamine + L-Glutamine => NH3 + L-gamma-Glutamyl hydroxamate; rate law Michaelis-Menten; recombinant; pH 6.4, 37 °C; Km(L-Glutamine) 0.00677 M, concentration(L-Glutamine) 0 to 0.02 M, concentration(Mn2+) 0.001 M, concentration(Hydroxylamine) 0.018 M, concentration(unknown compound) 0.006 mg/ml, concentration(ADP) 0.00036 M
  L-Glutamine + Hydroxylamine => NH3 + L-gamma-Glutamyl hydroxamate; rate law Michaelis-Menten; recombinant; pH 6.4, 37 °C; Km(ADP) 9e-05 M, concentration(ADP) 0 to 0.00036 M, concentration(Mn2+) 0.001 M, concentration(L-Glutamine) 0.02 M, concentration(unknown compound) 0.006 mg/ml, concentration(Hydroxylamine) 0.018 M
  Hydroxylamine + L-Glutamine => NH3 + L-gamma-Glutamyl hydroxamate; rate law Michaelis-Menten; recombinant; pH 6.4, 37 °C; concentration(ADP) 0.00036 M, concentration(Hydroxylamine) 0 to 0.018 M, Km(Hydroxylamine) 0.0047 M, concentration(Mn2+) 0.001 M, concentration(unknown compound) 0.006 mg/ml, concentration(L-Glutamine) 0.02 M